Pathway figure: Role of PI3K-Akt signaling cascade in TUS attenuates intrinsic apoptosis in HUVECs
Paper: Therapeutic ultrasound protects HUVECs from ischemia/hypoxia-induced apoptosis via the PI3K-Akt pathway. Jing-Juan Huang, et al. Am J Transl Res. 2017;9(4):1990-1999. PMC5411948, Figure 4
Automatic matches of the figure's words to Homo sapiens gene names (unchecked): AKT2, AKT1, BCL2, PIK3R3, PIK3CB, PIK3CD, BAX, PIK3R5, PIK3CA, PIK3R6, PIK3CG, PIK3R4, AKT3
